Caption: Schematic representation of the mitochondrial fatty acid β-oxidation. Long-chain fatty acids need to be transported into the mitochondria by an active transport system. Because fatty acids in the cytoplasm are activated as acyl-CoA esters, they must be bound to carnitine for transport across the mitochondrial membranes. In contrast, medium- and short-chain fatty acids do not need an active transport system and can easily undergo β-oxidation. This pathway consists of four cyclic steps. Each step shortens the acyl-CoA by two carbons. The electrons generated by each oxidative reaction are transferred to FAD or NAD+ and are forwarded to ubiquinone or the respiratory chain, respectively. (1) Acyl-CoA dehydrogenase (very long-, long-, medium-, and short-chain acyl-CoA dehydrogenase, i.e., VLCAD, long-chain acetyl-CoA dehydrogenase (LCAD), medium-chain acyl-CoA dehydrogenase (MCAD), and SCAD, respectively).; (2) 2,3-Enoyl-CoA hydratase (LCEH and SCEH). (3) 3-Hydroxyacyl-CoA dehydrogenases (LCHAD and SCHAD). (4) β-Ketoacyl-CoA thiolase (LCKAT, MCKAT, and SCKAT). MIM, mitochondrial inner membrane; MOM, mitochondrial outer membrane.
Paper: Altered Metabolic Flexibility in Inherited Metabolic Diseases of Mitochondrial Fatty Acid Metabolism. Sara Tucci, et al. Int J Mol Sci. 2021 Apr;22(7):3799. PMC8038842, F1
Pathway figure: Mitochondrial fatty acid Beta-oxidation
